Akr1a1, aldo-keto reductase family 1, member A1 (aldehyde reductase) (Mus musculus)
============================================================

Lipid-related gene in the LIPID MAPS Proteome Database (LMP000725). Gene ID 58810. UniProt Q540D7.

Synonyms: 2610201A18Rik; Akr1a4
Map Location: 4 4 C7
GO function: alditol:NADP+ 1-oxidoreductase activity (IDA); L-glucuronate reductase activity (IDA)
GO process: aldehyde catabolic process (IDA); D-glucuronate catabolic process (IDA); L-ascorbic acid biosynthetic process (IDA)
GO component: apical plasma membrane (IDA); cytosol (IDA); extracellular space (IEA); extracellular vesicular exosome (IEA)
Domains: Aldo/keto reductase; Aldo/keto reductase subgroup; Aldo/keto reductase, conserved site; NADP-dependent oxidoreductase domain